A drug

Properties
  Formula: C15H23NO
  Exact mass: 233.178
  Mol weight: 233.3492

Efficacy
  Analgesic

The drug described above: Faxeladol (USAN/INN)
KEGG drug D10007

Cross-references
  CAS: 433265-65-7
  PubChem: 135626728
  ChEMBL: CHEMBL2103829
  LigandBox: D10007
